Regulated entity: PDCD1
Type: protein
Organism: Homo sapiens
Identifier: Q15116
Protein name: Programmed cell death protein 1

Curated causal relations that act on it:
CD274 (Programmed cell death 1 ligand 1) up-regulates PDCD1 by binding.
  Evidence (PMID 11015443; Homo sapiens, T-lymphocyte): Pd-l1, was found to bind pd-1 specifically. The functional significance of this interaction has been demonstrated in t cell assays, in which engagement of pd-1 by pd-l1 leads to the inhibition of tcr-mediated lymphocyte proliferation and cytokine secretion.

nivolumab (antibody) down-regulates the activity of PDCD1 by binding.
  Evidence (PMID 26351349; Homo sapiens, ovary cancer cell): Nivolumab is an anti-PD-1 antibody that blocks PD-1 signaling. We assessed the safety and antitumor activity of nivolumab in patients with platinum-resistant ovarian cancer.

pembrolizumab (antibody) down-regulates the activity of PDCD1 by binding.
  Evidence (PMID 25685857; Homo sapiens, melanoma cell, non-small cell lung cancer cell): Preclinical studies described PD-1 blockade resulting in tumor growth suppression and even decreased metastasis. This has led to the development of pembrolizumab (MK-3475), a highly selective, humanized monoclonal IgG4-kappa isotype antibody against PD-1. Early clinical trials have shown high tumor response rates and long duration of effect in previously treated advanced melanoma resulting in accelerated FDA approval for the drug in this situation. Pembrolizumab has also had success in non-small cell lung cancer and is being tested in multiple other tumor types.

PTPN11 (Tyrosine-protein phosphatase non-receptor type 11) down-regulates the activity of PDCD1 by dephosphorylation.
  Evidence (PMID 32437509; Homo sapiens): Related to the latter notion, we recently showed that SHP2 dephosphorylates PD-1 to disassemble the PD-1:SHP2 complex ( xref ).

CDK1 (Cyclin-dependent kinase 1) destabilizes PDCD1 by phosphorylation at Ser261 (PSGMGTSsPARRGSA).
  Evidence (PMID 36104103; Homo sapiens, HEK-293 cell): We demonstrated that cyclin-dependent kinase 1-mediated phosphorylation of Ser261 residue primes PD-1 protein nucleus translocation and binding with FBW7.

SCF-FBW7 (complex: SKP1, CUL1, FBXW7) destabilizes PDCD1 by polyubiquitination at Lys233 (LDFQWREkTPEPPVP).
  Evidence (PMID 36104103; Homo sapiens, HEK-293 cell): We identified FBW7 as a E3 ubiquitin ligase for PD-1 protein, in which FBW7 promotes the K48-linked polyubiquitination of PD-1 protein at Lys233 residue.

hsa-miR-138-5p (microRNA) represses the expression of PDCD1 by post transcriptional regulation.
  Evidence (PMID 26658052; Mus musculus, BTO:0006483): Partial downregulation of PD-1 expression by miR-138, which could be due to insufficient miRNA delivery with our current technique or to the involvement of other yet undefined epigenetic regulators.